Organism: Escherichia coli K-12
Assembly: Homodimer

Components:
1. nrdD (Anaerobic ribonucleoside-triphosphate reductase, UniProt P28903), 2 copies

EC: 1.1.98.6
Evidence: physical interaction evidence used in manual assertion (ECO:0000353); intact:EBI-9165464

Complex: nrdD class III anaerobic ribonucleotide reductase complex
Complex Portal accession: CPX-3822
Also called: nrdD class III anaerobic ribonucleotide reductase homodimer

Glycyl radical deoxyribonucleotides reductase required for DNA synthesis and repair. The formation of the nrdDG class III anaerobic ribonucleotide reductase activation complex (CPX-3821) leads to activation of the NRD homodimer. This then dissociates and catalyzes several rounds of NTP reduction in the presence of formate as an electron donor, with ATP as the allosteric effector and requiring Mg2+ and K+ to stimulate the reaction. Exposure of the activated reductase to oxygen leads to C-terminal truncation and inactivation of the protein, by cleavage at the N-terminal side of Gly-681.

Gene Ontology: ribonucleoside-triphosphate reductase activity (GO:0008998); nucleobase-containing small molecule interconversion (GO:0015949); 2'-deoxyribonucleotide biosynthetic process (GO:0009265); ATP binding (GO:0005524)